Pathway figure: System-level investigation of anti-obesity effects and the potential pathways of Cordyceps militaris in ovariectomized rats
Paper: System-level investigation of anti-obesity effects and the potential pathways of Cordyceps militaris in ovariectomized rats. Dongyeop Jang, et al. BMC Complement Med Ther. 2022;22:132. PMC9102749, F6
Text mining of the figure suggests these Homo sapiens genes: SHE, DAO, TF, BCL2, KRT19, CTSD, POR, RARA

Caption: Estrogen signaling pathway and the targets of compounds contained in Cordyceps militaris. Colored genes represent the predicted targets of compounds in Cordyceps militaris. Red border boxes represent estrogen receptor α, whose phosphorylation is described above
